Disease: Infantile hemangioma
KEGG disease H01482
Category: Neoplasm

Infantile hemangiomas (IH) are neoplastic proliferations of vascular endothelial cells (ECs), characterized by a period of growth after birth, and eventual spontaneous involution. Forty percent of the lesions are associated with complications such as ulceration, bleeding, infection, pain, cardiac failure, airway compromise or eye impairment. Pathogenesis of IH is still shrouded in mystery even though various theories have been postulated to explain its origin. Recent studies provide strong evidence for the conclusion that the KDR (VEGFR2) and ANTXR1 (TEM8) mutations represent risk factor mutations for hemangioma formation. In the proliferating phase, constitutive VEGFR2 signaling in ECs from hemangioma lesions affects downstream processes, including EC proliferation and migration, providing a mechanistic explanation for the rapid endothelial proliferation seen in hemangioma.

## Genes
ANTXR1 (ANTXR cell adhesion molecule 1)
KDR (kinase insert domain receptor)
FLT4 (fms related receptor tyrosine kinase 4)

## Pathways
VEGF signaling pathway (hsa04370)

## Drugs
Propranolol hydrochloride

## Classification
Human diseases in ICD-11 classification > 02 Neoplasms > Benign neoplasms, except of lymphoid, haematopoietic, central nervous system or related tissues > Benign mesenchymal neoplasms > 2E81  Benign vascular neoplasms

## Cross-references
ICD-11: 2E81.2Y
MeSH: D006391
OMIM: 602089

## References
Boye E et al. Infantile hemangioma: challenges, new insights, and therapeutic promise. J Craniofac Surg 20 Suppl 1:678-84 (2009) doi:10.1097/SCS.0b013e318193d6c1
Boye E and Olsen BR. Signaling mechanisms in infantile hemangioma. Curr Opin Hematol 16:202-8 (2009) doi:10.1097/MOH.0b013e32832a07ff
Greenberger S and Bischoff J. Pathogenesis of infantile haemangioma. Br J Dermatol 169:12-9 (2013) doi:10.1111/bjd.12435
Chen TS et al. Infantile hemangiomas: an update on pathogenesis and therapy. Pediatrics 131:99-108 (2013) doi:10.1542/peds.2012-1128
Laranjo S et al. The role of propranolol in the treatment of infantile hemangioma. Rev Port Cardiol 33:289-95 (2014) doi:10.1016/j.repc.2013.10.018
Jinnin M et al. Suppressed NFAT-dependent VEGFR1 expression and constitutive VEGFR2 signaling in infantile hemangioma. Nat Med 14:1236-46 (2008) PMID:18931684 [ANTXR1/KDR]
Walter JW et al. Somatic mutation of vascular endothelial growth factor receptors in juvenile hemangioma. Genes Chromosomes Cancer 33:295-303 (2002) PMID:11807987 [KDR/FLT4]
